salicylaldehyde isonicotinoyl hydrazone
Rattus norvegicus, Comparative Toxicogenomics Database, MeSH C413684

Salicylaldehyde isonicotinoyl hydrazone affects the localization of protein:
- Hif1a (PMID 19679656)

Interactions in context:
- [salicylaldehyde isonicotinoyl hydrazone co-treated with 1-Methyl-4-phenyl-1,2,3,6-tetrahydropyridine metabolite] affects the localization of HIF1A protein (PMID 19679656)

Effects on cell and tissue processes:
- salicylaldehyde isonicotinoyl hydrazone inhibits the reaction [Daunorubicin results in increased cell death], in Myocytes, Cardiac, Cells (PMID 27046792)
- salicylaldehyde isonicotinoyl hydrazone inhibits the reaction [Hydrogen Peroxide results in increased cell death], in Myocytes, Cardiac, Cell Line (PMID 27046792)
- salicylaldehyde isonicotinoyl hydrazone inhibits the reaction [tert-Butylhydroperoxide results in increased cell death], in Myocytes, Cardiac, Cell Line (PMID 27046792)
- salicylaldehyde isonicotinoyl hydrazone results in increased cell death, in Myocytes, Cardiac, Cell Line (PMID 27046792)
- salicylaldehyde isonicotinoyl hydrazone results in increased metal chelating activity, in Myocytes, Cardiac, Cell Line (PMID 27046792)
- salicylaldehyde isonicotinoyl hydrazone affects regulation of mitochondrial membrane potential, in Myocytes, Cardiac, Cell Line (PMID 27046792)
- salicylaldehyde isonicotinoyl hydrazone inhibits the reaction [Hydrogen Peroxide affects regulation of mitochondrial membrane potential], in Myocytes, Cardiac, Cell Line (PMID 27046792)
